Enzyme: glmM
Organism: Staphylococcus aureus
Source: iPTMnet
Note: the organism is that of the substrates

Substrates (phosphorylation sites) (1):
- glmM: S102 (UniProt); PMID 10671448
